Possible Homo sapiens genes, matched automatically to the figure's text: TLR2, PDC, IL10, TLR4, TRAF6, CD4, IRF3, TBK1

Caption: Metabolic and immune mechanisms for the link between airway or gut microbiota and asthma. (A) shows immune mechanisms for the airway epithelial cell signaling in response to bacterial pathogens. Various bacterial pathogens bind to innate sensors TLR2 and TLR4 and further activate MyD88- and TRIF-dependent pathways. MyD88 recruits TRAF6, which further activates the IKK complex, allows NF-кB to translocate into the nucleus, and leads to the overall production of inflammatory cytokines and chemokines, and activation of T cells. Additionally, recognition of various bacterial pathogens activates the TRIF-dependent signaling pathway, which involves the recruitment of TRIF, that leads to subsequent activation of TBK1 and IKKϵ along with induction of transcription factor IRF3. This signaling pathway results in interferon-related cytokines, and can potentiate NF-κB gene transcription. Enhanced neutrophil TLR2 and TLR4 signaling by bacterial pathogens promote neutrophils cytokine production and NETosis, a program for formation of NETs. Bacterial pathogens can also be recognized by TLR2 and TLR4 on macrophages, leading to activation of NF-κB and IRF3 signaling pathway and secretion of inflammatory mediators. Macrophages can also function as APC and regulate T cell activation. The T cell is presented an antigen with MHC II by APC. The recognition of the antigen-MHC II complex and the co-stimulatory molecules activates the T cell and leads downstream to differentiation into TH2 and TH17 cells, that can release various cytokines such as IL-4, IL-5 and IL-13, which lead to eosinophilic inflammation. APC, antigen-presenting cell; IKK, inhibitory kappa B kinases; IL, interleukin; IRF3, interferon regulatory factor 3; MHC, major histocompatibility complex; MyD88, myeloid differentiation primary response protein 88; NETosis, neutrophil extracellular trap formation; NETs, neutrophil extracellular traps; NF-кB, nuclear factor kappa B; TBK1, TANK-binding kinase 1; TH2, T helper 2; TH17, T helper 17; TLR, Toll-like receptor; TRAF6, tumor necrosis factor receptor associated factor 6; TRIF, TIR-domain-containing adapter-inducing interferon-β. (B) shows metabolic and immune mechanisms for the link between gut microbiota and asthma. PSA from Bacteroides fragilis induces and ligates TLR2 on pDC, which stimulate anti-inflammatory cytokine IL-10 secretion by CD4+ T cells. cDC and macrophage bound by gut microbiota show impaired ability to promote TH2- and TH17-type responses and tend to promote TH1-type responses and Treg proliferation, which lead to decreased eosinophilic inflammation. IL-10 dependent reprogramming of tissue macrophages is also essential for resolving inflammation by promoting M2 macrophage polarization. Bacteroides and Bifidobacterium can digest the fiber and produce SCFAs, such as butyrate. Faecalibacterium prausnitzii increases SCFAs level, such as butyrate and propionate, which leads to reduced levels of IL-4, IL-5 and IL-13, and elevated level of Tregs. cDC, classical dendritic cell; IFN, interferon; IL, interleukin; pDC, plasmacytoid dendritic cell; PSA, polysaccharide A; SCFAs, short-chain fatty acids; TH2, T helper 2; TH17, T helper 17; TLR, Toll-like receptor; Treg, regulatory T cell.
Paper: Microbial dysbiosis and childhood asthma development: Integrated role of the airway and gut microbiome, environmental exposures, and host metabolic and immune response. Conglin Liu, et al. Front Immunol. 2022;13:1028209. PMC9561420, F2
Pathway figure: Microbial dysbiosis and childhood asthma development: Integrated role of the airway and gut microbiome, environmental exposures, and host metabolic and immune response
